ECE1 (endothelin converting enzyme 1)
Signalling relations curated in SPIKE. Organism: Homo sapiens.

Upstream: E2F2 activates (+) ECE1 by transcription regulation. CDTYPE:UNKNOWN_TRANSITION
CELLDESIGNER_TYPE: TRANSCRIPTIONGenerated from Curie catalysis cre1030 and reaction (re1030) [Calzone 2008, PMID 18319725]